Smyd3 (MGI:MGI:1916976)
GO-CAM causal activity model. Organism: Mus musculus.

Annotated activities:
- Smyd3 has RNA polymerase II cis-regulatory region sequence-specific DNA binding [PMID 23752591]
- Smyd3 has RNA polymerase II complex binding [PMID 23752591]
- Smyd3 has RNA polymerase II intronic transcription regulatory region sequence-specific DNA binding [PMID 23752591]
- Smyd3 acts causally upstream of or within nucleosome assembly [PMID 23752591]
- Smyd3 acts causally upstream of or within positive regulation of peptidyl-serine phosphorylation [PMID 23752591]
- Smyd3 acts causally upstream of or within myotube cell development [PMID 23752591]
- Smyd3 acts causally upstream of or within negative regulation of protein kinase activity [PMID 23752591]
- Smyd3 acts causally upstream of or within cellular response to dexamethasone stimulus [PMID 23752591]
- Smyd3 acts causally upstream of or within establishment of protein localization [PMID 23752591]
- Smyd3 acts causally upstream of or within positive regulation of transcription by RNA polymerase II [PMID 23752591]
- Smyd3 has protein binding; input Brd4 [PMID 23752591]
- Smyd3 has protein binding [PMID 23752591]
Other statements:
- Smyd3 (located in nucleus) [PMID 23752591]